EC 1.14.14.81: flavonoid 3',5'-hydroxylase

Reaction catalysed:
- a 3',5'-unsubstituted flavanone + 2 reduced [NADPH--hemoprotein reductase] + 2 O2 = a 3',5'-dihydroxyflavanone + 2 oxidized [NADPH--hemoprotein reductase] + 2 H2O + 2 H(+)
Other names: F3',5'H; F3'5'H
Comments:
- A cytochrome P450 (heme-thiolate) protein found in plants.
- The 3',5'-dihydroxyflavanone is formed via the 3'-hydroxyflavanone.
- In Petunia hybrida the enzyme acts on naringenin, eriodictyol, dihydroquercetin (taxifolin) and dihydrokaempferol (aromadendrin).
- The enzyme catalyzes the hydroxylation of 5,7,4'-trihydroxyflavanone (naringenin) at either the 3' position to form eriodictyol or at both the 3' and 5' positions to form 5,7,3',4',5'-pentahydroxyflavanone (dihydrotricetin).
- The enzyme also catalyzes the hydroxylation of 3,5,7,3',4'-pentahydroxyflavanone (taxifolin) at the 5' position, forming ampelopsin.
- Formerly EC 1.14.13.88.
Class: Oxidoreductases (EC 1.-.-.-) > Acting on paired donors, with incorporation or reduction of molecular oxygen. The oxygen incorporated need not be derived from O2 (EC 1.14.-.-) > With reduced flavin or flavoprotein as one donor, and incorporation of one atom of oxygen (EC 1.14.14.-)
Rhea reactions: a 3',5'-unsubstituted flavanone + 2 reduced [NADPH--hemoprotein reductase] + 2 O2 = a 3',5'-dihydroxyflavanone + 2 oxidized [NADPH--hemoprotein reductase] + 2 H2O + 2 H(+) (RHEA:55448)
Cofactors recorded on its proteins: heme (8)
Pathways recorded on its proteins:
- Pigment biosynthesis; anthocyanin biosynthesis (7)
- Flavonoid metabolism (1)

Swiss-Prot proteins (8 in 6 organisms):
- Campanula medium (Canterbury bells): CYP75A6 (O04773)
- Crocosmia x crocosmiiflora (Montbretia) (Crocosmia aurea x Crocosmia pottsii): CYP75B138 (A0A4D6Q414)
- Eustoma russellianum (Showy prairie gentian) (Eustoma grandiflorum): CYP75A5 (Q96418), CYP75A7 (O04790)
- Gentiana triflora (Clustered gentian): CYP75A4 (Q96581)
- Petunia hybrida (Petunia): CYP75A1 (P48418), CYP75A3 (P48419)
- Solanum melongena (Eggplant) (Aubergine): CYP75A2 (P37120)
